Pathway figure: Hierarchical assembly of docking enzymes (DEs) and scaffold in pVTD
Paper: A Scaffoldomics Platform for Modular In Vivo Enzyme Colocalisation and Its Application to Naringenin Biosynthesis. Marte Elias, et al. Microb Biotechnol. 2026 Mar;19(3). PMC13097670, F1

Caption: Hierarchical assembly of docking enzymes (DEs) and scaffold in pVTD. Stepwise construction of the expression plasmid pVTD (Figure S1) bearing all components of a scaffolded biosynthetic pathway with four enzymes. (A) Step 1: The scaffold sequence is assembled into the VersaTile Destination vector pVTD using BsaI‐mediated cleavage and the five‐way position system, creating complementary overhangs for seamless integration. (B) Step 2: DE coding sequences are first inserted into four VersaTile Intermediate vectors (pVTIs), each carrying unique ribosom binding site (RBS) and Intermediate Position (IP) tags. BsaI digestion enables precise orientation generating DEs as intermediate constructs. The assembly process for docking enzyme 1 (DE1) is shown; the other three DEs are assembled in a similar manner. EAD represents the enzymatically active domain. (C) Step 3: Final assembly of the four DEs from the four pVTIs into the pVTD vector, which already contains the scaffold. This is achieved through SapI digestion and the four‐way position system, ensuring correct positioning of the RBS‐DE cassettes. The scaffold is regulated by an inducible PTet promoter, whereas the DEs are driven by an inducible ParaBAD promoter. The yellow and blue arrowheads indicate the orientation of the BsaI and SapI recognition sites, respectively, which determine how each tag is cut. Importantly, the orientation of these sites differs between pVTD and pVTE, pVTE and pVTI, and pVTI and pVTD, allowing for correct assembly
